Reaction: H+ + NADPH + O2 + 22beta-Hydroxycholesterol <-> H2O + NADP+ + 20alpha,22beta-Dihydroxycholesterol (SABIO-RK)